GABRG2: pathway-derived functional interactions
Reactome functional interaction network. Organism: Homo sapiens.

GABRG2 is functionally linked, without direction, to [same complex, shared input] ERBB4, NPTN, NRG2.
GABRG2 is functionally linked, without direction, to [same complex] ARHGEF9, GABRA1, GABRA2, GABRA3, GABRA4, GABRA5, GABRA6, GABRB1, GABRB2, GABRB3, GABRQ.